MNXR201527: reaction in the MetaNetX namespace

Reaction: dopamine (MNXM205) [side 1] + 2 Na(+) (MNXM27) [side 1] + chloride (MNXM735978) [side 1] = dopamine (MNXM205) [side 2] + 2 Na(+) (MNXM27) [side 2] + chloride (MNXM735978) [side 2]
Mass and charge balanced. Transport between compartments.
Compounds:
- dopamine (MNXM205; chebi:59905), C8H12NO2, charge 1, SMILES [NH3+]CCC1=CC=C(O)C(O)=C1
- Na(+) (MNXM27; chebi:29101), Na, charge 1, SMILES [Na+]
- chloride (MNXM735978; chebi:17996), Cl, charge -1, SMILES [Cl-]

The same reaction in each source database:
- Rhea 70931: dopamine(out) + chloride(out) + 2 Na(+)(out) = dopamine(in) + chloride(in) + 2 Na(+)(in)
